Major signaling pathways of acacetin in protecting against endothelial injury and improving atherosclerosis
Acacetin as a natural cardiovascular therapeutic: mechanisms and preclinical evidence. Zihe Zhou, et al. Front Pharmacol. 2025;16(NA). PMC12006078, F3

The major signaling pathways of acacetin in protecting against endothelial injury and improving atherosclerosis. Acacetin not only alleviates vascular inflammation by regulating the p38 MAPK and NF-κB pathways, but also restores mitochondrial function and reduces endothelial cell apoptosis through activating the Sirt1/AMPK/PGC-1α signaling. Acacetin can also activate the MsrA-Nrf2/Keap1 pathway to enhance cellular antioxidant capacity, ultimately reducing ox-LDL-induced endothelial cell apoptosis. Additionally, acacetin can activate the estrogen receptor (ER) pathway to suppress the expression of inflammatory factors and fibrosis-related genes while promoting the release of NO, thus improving endothelial dysfunction, vasodilation, and aortic fibrosis in SHR with insulin resistance

Candidate Homo sapiens genes, from OCR of the figure and alias matching: SIRT1, SIRT3, SMAD3, ARG2, CAT
